snord44 (ZFIN:ZDB-SNORNAG-120309-3)
GO-CAM causal activity model. Organism: Danio rerio.

Annotated activities:
- ZDB-SNORNAG-120309-3 acts causally upstream of or within embryonic morphogenesis [PMID 21908402]